Left side:
- a 7(1),7(1)-dihydroxybacteriochlorophyllide c [7,7-dihydroxybacteriochlorophyllide c(1−)]: CHEBI:136513; formula C32H29MgN4O6R2, charge -1; SMILES *CC1=C(C(O)O)C2=[N+]3C1=Cc1c(*)c4c5n1[Mg-2]31n3c(c(C(C)O)c(C)c3=C(C)C3=[N+]1C(=C5CC4=O)[C@@H](CCC(=O)[O-])[C@@H]3C)=C2
Right side:
- a bacteriochlorophyllide e [bacteriochlorophyllide e(1−)]: CHEBI:136512; formula C32H27MgN4O5R2, charge -1; SMILES *CC1=C(C=O)C2=[N+]3C1=Cc1c(*)c4c5n1[Mg-2]31n3c(c(C(C)O)c(C)c3=C(C)C3=[N+]1C(=C5CC4=O)[C@@H](CCC(=O)[O-])[C@@H]3C)=C2
- H2O [water]: CHEBI:15377; formula H2O, charge 0; SMILES O
Reaction SMILES (left to right): *CC1=C(C(O)O)C2=[N+]3/C1=C\C1=C(/*)C4=C5C(=C6[C@@H](CCC(=O)[O-])[C@H](C)C7=[N+]6[Mg-2]3(N51)N1/C(=C\2)C(C(C)O)=C(C)/C1=C/7C)CC4=O>>*CC1=C(C=O)C2=[N+]3/C1=C\C1=C(/*)C4=C5C(=C6[C@@H](CCC(=O)[O-])[C@H](C)C7=[N+]6[Mg-2]3(N51)N1/C(=C\2)C(C(C)O)=C(C)/C1=C/7C)CC4=O.[H]O[H]
Status: approved, chemically balanced.

Literature: PMID:23560066, PMID:27994052

These participants make up RHEA:52260: a 7(1),7(1)-dihydroxybacteriochlorophyllide c = a bacteriochlorophyllide e + H2O
Cross-references: MetaCyc RXN-17455; KEGG R11709
Comment: RHEA:52260 part of RHEA:52252
